D-cellopentaono-1,5-lactone + H2O = D-cellopentaonate + H(+)
Rhea reaction RHEA:59700

Left side:
- D-cellopentaono-1,5-lactone: CHEBI:143173; formula C30H50O26, charge 0; SMILES O=C1O[C@H](CO)[C@@H](O[C@@H]2O[C@H](CO)[C@@H](O[C@@H]3O[C@H](CO)[C@@H](O[C@@H]4O[C@H](CO)[C@@H](O[C@@H]5O[C@H](CO)[C@@H](O)[C@H](O)[C@H]5O)[C@H](O)[C@H]4O)[C@H](O)[C@H]3O)[C@H](O)[C@H]2O)[C@H](O)[C@H]1O
- H2O [water]: CHEBI:15377; formula H2O, charge 0; SMILES O
Right side:
- D-cellopentaonate: CHEBI:143177; formula C30H51O27, charge -1; SMILES O=C([O-])[C@H](O)[C@@H](O)[C@H](O[C@@H]1O[C@H](CO)[C@@H](O[C@@H]2O[C@H](CO)[C@@H](O[C@@H]3O[C@H](CO)[C@@H](O[C@@H]4O[C@H](CO)[C@@H](O)[C@H](O)[C@H]4O)[C@H](O)[C@H]3O)[C@H](O)[C@H]2O)[C@H](O)[C@H]1O)[C@H](O)CO
- H(+) [hydron]: CHEBI:15378; formula H, charge 1; SMILES [H+]
Reaction SMILES (left to right): O=C1O[C@H](CO)[C@@H](O[C@@H]2O[C@H](CO)[C@@H](O[C@@H]3O[C@H](CO)[C@@H](O[C@@H]4O[C@H](CO)[C@@H](O[C@@H]5O[C@H](CO)[C@@H](O)[C@H](O)[C@H]5O)[C@H](O)[C@H]4O)[C@H](O)[C@H]3O)[C@H](O)[C@H]2O)[C@H](O)[C@H]1O.[H]O[H]>>O=C([O-])[C@H](O)[C@@H](O)[C@H](O[C@@H]1O[C@H](CO)[C@@H](O[C@@H]2O[C@H](CO)[C@@H](O[C@@H]3O[C@H](CO)[C@@H](O[C@@H]4O[C@H](CO)[C@@H](O)[C@H](O)[C@H]4O)[C@H](O)[C@H]3O)[C@H](O)[C@H]2O)[C@H](O)[C@H]1O)[C@H](O)CO.[H+]
Status: approved, chemically balanced.
Comment: This reaction can occur spontaneously.

Literature: PMID:16332885
